An enzyme class
Reactions measured:
- GMP + Coenzyme B12 <-> Adenosine-GDP-cobinamide + alpha-Ribazole
- Adenosine-GDP-cobinamide + N1-(5-Phospho-alpha-D-ribosyl)-5,6-dimethylbenzimidazole <-> GMP + Cobalamin 5'-phosphate

EC 2.7.8.26, adenosylcobinamide-GDP ribazoletransferase (SABIO-RK enzyme)
Other names: adenosylcobinamide-GDP:alpha-ribazole ribazoletransferase; CobS; cobalamin synthase; cobalamin-5'-phosphate synthase; cobalamin (5'-phosphate) synthase
Class: Transferases > Transferring phosphorous-containing groups > Transferases for other substituted phosphate groups